MNXR200603: exo-alpha-sialidase

Reaction: lactose (MNXM1104432) + N-acetylneuraminate (MNXM1106046) + H(+) (MNXM1) = (4S,5R,6R)-5-Acetamido-4-hydroxy-6-[(1R,2R)-1,2,3-trihydroxypropyl]-2-[[(2R,3R,4S,5R,6S)-3,4,5-trihydroxy-6-[(2R,3S,4R,5R)-4,5,6-trihydroxy-2-(hydroxymethyl)oxan-3-yl]oxyoxan-2-yl]methoxy]oxane-2-carboxylic acid (MNXM1115617) + H2O (WATER)
Mass and charge balanced.
Compounds:
- lactose (MNXM1104432; chebi:17716), C12H22O11, charge 0, SMILES OC[C@H]1O[C@@H](O[C@H]2[C@H](O)[C@@H](O)C(O)O[C@@H]2CO)[C@H](O)[C@@H](O)[C@H]1O
- N-acetylneuraminate (MNXM1106046; chebi:35418), C11H18NO9, charge -1, SMILES CC(=O)N[C@H]1[C@H]([C@H](O)[C@H](O)CO)OC(O)(C(=O)[O-])C[C@@H]1O
- H(+) (MNXM1; mnx:PROTON), H, charge 1, SMILES [H+]
- (4S,5R,6R)-5-Acetamido-4-hydroxy-6-[(1R,2R)-1,2,3-trihydroxypropyl]-2-[[(2R,3R,4S,5R,6S)-3,4,5-trihydroxy-6-[(2R,3S,4R,5R)-4,5,6-trihydroxy-2-(hydroxymethyl)oxan-3-yl]oxyoxan-2-yl]methoxy]oxane-2-carboxylic acid (MNXM1115617; chebi:150747), C23H39NO19, charge 0, SMILES CC(=O)N[C@H]1[C@H]([C@H](O)[C@H](O)CO)OC(OC[C@H]2O[C@@H](O[C@H]3[C@H](O)[C@@H](O)C(O)O[C@@H]3CO)[C@H](O)[C@@H](O)[C@H]2O)(C(=O)O)C[C@@H]1O
- H2O (WATER; mnx:WATER), H2O, charge 0, SMILES [H]O[H]
EC numbers: 3.2.1.18 (exo-alpha-sialidase)

The same reaction in each source database:
- MetaCyc RXN1P3V-74: 6'-sialyllactose + H2O => lactose + N-acetylneuraminate
